Causal activity model. Organism: Danio rerio.

1. activity of wnt7bb [PMID 35790350]
   is causally upstream of or within swim bladder formation [PMID 35790350]

Gene products: wnt7bb

Model: Swim bladder formation enabled by wnt7bb Drer